A compound

[Reactions]
- Phosphatidylglycerol + this compound <=> 1,2-Diacyl-sn-glycerol + Membrane-derived-oligosaccharide 6-(glycerophospho)-D-glucose (R04511, EC 2.7.8.20)

This compound is Membrane-derived-oligosaccharide D-glucose.
KEGG compound C04566

[Comment]
- Generic compound in reaction hierarchy

[Cross-references]
- PubChem: 7169
